Gatd3a (MGI:MGI:1351861)
GO-CAM causal activity model. Organism: Mus musculus.

Annotated activities:
- Gatd3a has no recorded biological process [no data found: GO_REF:0000015]
- Gatd3a has no recorded molecular function [no data found: GO_REF:0000015]
Other statements:
- Gatd3a (located in mitochondrion (part of brain)) [high throughput direct assay: PMID 14651853]
- Gatd3a (located in mitochondrion (part of heart)) [high throughput direct assay: PMID 14651853]
- Gatd3a (located in mitochondrion (part of liver)) [high throughput direct assay: PMID 14651853]
- Gatd3a (located in mitochondrion (part of metanephros)) [high throughput direct assay: PMID 14651853]
- Gatd3a (located in mitochondrion) [high throughput direct assay: PMID 18614015]